EID2 (EP300 interacting inhibitor of differentiation 2)
Signalling relations curated in SPIKE. Organism: Homo sapiens.

- Interacts with: SMAD4 [PMID 14612439]; SMAD3 [PMID 14612439]; SMAD2 [PMID 14612439]